Pathway: polypeptide chain elongation
Organism: Salmonella newport (strain SL254)

Class: Protein biosynthesis

Member: Elongation factor P, gene efp (SNSL254_A4695), UniProt B4T2P5
  Location: Cytoplasm
  Function: Involved in peptide bond synthesis. Alleviates ribosome stalling that occurs when 3 or more consecutive Pro residues or the sequence PPG is present in a protein, possibly by augmenting the peptidyl transferase activity of the ribosome. Modification of Lys-34 is required for alleviation.
  Evidence for the pathway: by sequence model
Member: Elongation factor protein EfpL, gene efpL (SNSL254_A2405), UniProt B4SY47
  Location: Cytoplasm
  Function: Involved in peptide bond synthesis. Alleviates ribosome stalling at di-proline-containing sequences; in rare cases stalled nascent peptides lacking di-Pro can also be rescued.
  Evidence for the pathway: by sequence model
